Immune thrombocytopenic purpura
Organism: Homo sapiens
Source: DisGeNet, disease

Members (2):
1. ADAMTS13, FCGR2C